Reaction: 1,2-Diacyl-sn-glycerol (1-octadecanoyl,2-(9Z)-octadecenoyl, 18:0/18:1(9Z)) + 1-(11Z)-octadecenoyl,2-hexadecanoyl-sn-glycerol 3-phosphate = Triacylglycerol (18:0/18:1(9Z)/16:0) + 1-(11E-octadecenoyl)-sn-glycero-3-phosphate
Not balanced or not checked.

The same reaction in each source database:
- BiGG: 1-octadec-11-enoyl-sn-glycerol 3-phosphate + Triacylglycerol (18:0/18:1(9Z)/16:0) = 1,2-Diacyl-sn-glycerol (1-octadecanoyl,2-(9Z)-octadecenoyl, 18:0/18:1(9Z)) + 1-(11Z)-octadecenoyl,2-hexadecanoyl-sn-glycerol 3-phosphate

Names: Phospholipid: diacylglycerol acyltransferase (16:0)

Source identifiers: BiGG PLDAGAT1801819Z1601
MetaNetX MNXR102919
